Type: protein
Organism: Homo sapiens

Targets:
- [this protein] up-regulates the quantity of 3-hydroxyoctadecanoyl-CoA (small molecule) by chemical modification. PMID 31616255
- [this protein] down-regulates the quantity of palmitoyl-CoA (small molecule) by chemical modification. PMID 31616255

Regulator: ELOVL7
Identifier: A1L3X0
Protein name: Very long chain fatty acid elongase 7